Caption: Incorporation of 15N from 15N-ammonia into different 15N-metabolites is indicated in green. Incorporation of 13C from [1,2-13C2]-Glucose into different metabolites is indicated in red and blue. [1,2-13C2]-Glucose can be converted to [1,2-13C2]-G6P, which can be metabolized through the glycolysis and produce [13C]-metabolites (indicated in red). [1,2-13C2]-G6P can also be metabolized through the pentose phosphate pathway (PPP). The [1,3-13C2]-F6P and [1-13C1]-F6P produced in the PPP can enter into the glycolysis and contribute to the synthesis of [13C]-metabolites (indicated in blue). Not all the possible reactions between unlabeled, [13C]-metabolites, and [15N]-metabolites are represented in this figure. Abbreviations: α-KG, α-ketoglutarate; Ala, alanine; F6P, fructose-6-phosphate; GABA, γ-aminobutyric acid; GDH, glutamate dehydrogenase; Gln, glutamine; GS, glutamine synthetase; Glu, glutamate; G6P, glucose-6-phosphate; GltS, glutamate synthase; Lac, lactate; PEP, phosphoenolpyruvate; Pro, proline; Pyr, pyruvate; PK, pyruvate kinase; Ser, serine; UA, uric acid. Adapted from Scaraffia et al. (2006) [], Scaraffia et al. (2008) [], and Horvath et al. (2018) []. Copyright permissions obtained. Copyright (2006) Elsevier. Copyright (2008) National Academy of Sciences, USA. Copyright (2018) John Wiley.
Paper: Unraveling mosquito metabolism with mass spectrometry-based metabolomics. Thomas D. Horvath, et al. Trends Parasitol. ;37(8):747-761. PMC8282712, F3
Pathway figure: Metabolic interactions at N and C atomic level during ammonia detoxification in Aedes aegypti females
